MNXR139438: R06320

Reaction: paclitaxel = baccatin III
Not balanced or not checked.

The same reaction in each source database:
- KEGG R06320: Baccatin III <=> Paclitaxel
- ModelSEED rxn04193 (R06320): Baccatin III = Paclitaxel
